Type: antibody, approved drug

Targets:
angiopoietin-2 (antibody, binding, selective; pKd 7.7; human; PMID 27742718)
VEGFA (antibody, binding, selective; pKd 8.5; human; PMID 27742718)

Ligand: faricimab